Pathway figure: Model of competition for Und-P in E
Paper: Interrupting Biosynthesis of O Antigen or the Lipopolysaccharide Core Produces Morphological Defects in Escherichia coli by Sequestering Undecaprenyl Phosphate. Matthew A. Jorgenson, et al. J Bacteriol. 2016 Nov 15;198(22):3070-3079. PMC5075036, F7

Caption: Model of competition for Und-P in E. coli. The PG, ECA, and O-antigen biosynthesis pathways compete for pools of Und-P (red) and UDP-GlcNAc (blue). Interruption of the biosynthesis of ECA, O antigen, or the lipid A core sequesters part of the pool of Und-P and therefore restricts its availability for PG synthesis. Note that the colanic acid biosynthesis pathway, which also utilizes Und-P, is omitted from this illustration because this compound is not appreciably produced under normal growth conditions, though it is highly expressed during stress. Abbreviations: PG, peptidoglycan; UDP-M5, UDP–N-acetylmuramic acid–l-alanine–d-glutamate–meso-diaminopimelic acid–d-alanine–d-alanine; Und-P, undecaprenyl phosphate; GlcNAc, N-acetylglucosamine; Und-PP, undecaprenyl pyrophosphate; ECA, enterobacterial common antigen; LPS, lipopolysaccharide.
